Regulon: SgaR regulon
Organism: Proteus mirabilis HI4320
Source: RegPrecise 3
Regulator type: Transcription factor
Regulation mode: repressor
Size: 4 genes in 2 operons
Method: comparative genomics reconstruction; positions are relative to the first gene's start codon
Biological process: Ascorbate utilization
Effector: Ascorbate-6-phosphate
Regulator family: LacI
Regulator locus tag: PMI1778
Regulog: SgaR - Enterobacteriales

Regulated operons:
Operon sgaA-sgaB-sgaT
  Sites: AAATAATAGCGCTATCACAA at -109 (score 5.8); TCTAGATAGCGCTACCATTA at -75 (score 5.8)
  sgaA (PMI1777): Ascorbate-specific PTS system, EIIA component (EC 2.7.1.-)
  sgaB (PMI1776): Ascorbate-specific PTS system, EIIB component (EC 2.7.1.69)
  sgaT (PMI1775): Ascorbate-specific PTS system, EIIC component
Operon sgaR
  Sites: TAATGGTAGCGCTATCTAGA at -171 (score 5.8); TTGTGATAGCGCTATTATTT at -137 (score 5.8)
  sgaR (PMI1778): Ascorbate utilization transcriptional regulator SgaR, LacI family
